F2
Organism: Mus musculus
Protein name: Prothrombin

Receptors in cell-cell communication lists:
F2r (Proteinase-activated receptor 1): listed by Baccin 2020, Cain 2020, CellChatDB v2, ConnectomeDB2025, Ding 2016, LIANA mouse consensus, NicheNet v1, OmniPath ligrecextra, Skelly 2018, Yuzwa 2016; PARs signalling; secreted signaling; KEGG: mmu04080; inferred from the human pair; stimulation; ecm ligand; curators' verdict: not expressed; PMID 10978167, 12563219, 8136362, 11356985, 10644723, 18250335, 9058715, 15707890, 20236938, 22972936, 14652070, 19586901, 23450633
F2rl1 (Proteinase-activated receptor 2): listed by Baccin 2020, Cain 2020, CellChatDB v2, CellTalkDB, ConnectomeDB2025, LIANA mouse consensus, NicheNet v1, OmniPath ligrecextra, Skelly 2018, Yuzwa 2016; PARs signalling; secreted signaling; KEGG: mmu04080; inferred from the human pair; stimulation; ecm ligand; curators' verdict: not expressed; PMID 11356985, 10978167
F2rl2 (Proteinase-activated receptor 3): listed by Baccin 2020, Cain 2020, CellChatDB v2, CellTalkDB, ConnectomeDB2025, LIANA mouse consensus, NicheNet v1, OmniPath ligrecextra, Skelly 2018, Yuzwa 2016; PARs signalling; secreted signaling; KEGG: mmu04080; inferred from the human pair; stimulation; ecm ligand; curators' verdict: not expressed; PMID 11356985, 12732212
F2rl3 (Proteinase-activated receptor 4): listed by Baccin 2020, Cain 2020, CellChatDB v2, ConnectomeDB2025, LIANA mouse consensus, NicheNet v1, OmniPath ligrecextra, Skelly 2018, Yuzwa 2016; PARs signalling; secreted signaling; KEGG: mmu04080; inferred from the human pair; stimulation; ecm ligand; curators' verdict: not expressed; PMID 12732212, 22318735
Itga2b (Integrin alpha-IIb): listed by Cain 2020, CellTalkDB, Ding 2016, LIANA mouse consensus, NicheNet v1, OmniPath ligrecextra, Skelly 2018, Yuzwa 2016; predicted; PMID 11487023
Thbd (Thrombomodulin): listed by Baccin 2020, Cain 2020, CellTalkDB, LIANA mouse consensus, NicheNet v1, OmniPath ligrecextra, Skelly 2018, Yuzwa 2016; predicted; stimulation; ecm ligand; curators' verdict: not expressed; PMID 7615164, 17145710, 10761923, 14691232, 19656282, 8663147, 12149217, 2544585, 7947765
Gp1ba (Platelet glycoprotein Ib alpha chain): listed by Baccin 2020, Cain 2020, ConnectomeDB2025, NicheNet v1, OmniPath ligrecextra, Skelly 2018; inferred from the human pair; predicted; ecm ligand; curators' verdict: not expressed; PMID 11024046, 2933256, 24316004, 12855811, 12855810, 21555542, 17145710
Gp9 (Platelet glycoprotein IX): listed by Baccin 2020, Cain 2020, LIANA mouse consensus, NicheNet v1, OmniPath ligrecextra, Skelly 2018; predicted; stimulation; ecm ligand; curators' verdict: not expressed; PMID 2207326
Gp1bb (Platelet glycoprotein Ib beta chain): listed by Cain 2020, LIANA mouse consensus, NicheNet v1, Skelly 2018; predicted
Adra1b (Alpha-1B adrenergic receptor): listed by NicheNet v1, Yuzwa 2016; predicted
Vtn (Vitronectin): listed by NicheNet v1, Yuzwa 2016; predicted
Abcc6 (ATP-binding cassette sub-family C member 6): listed by Yuzwa 2016
Adra1a (Alpha-1A adrenergic receptor): listed by NicheNet v1; predicted
Adra1d (Alpha-1D adrenergic receptor): listed by NicheNet v1; predicted
Agtr1a (Type-1 angiotensin II receptor A): listed by NicheNet v1; predicted
Avpr1a (Vasopressin V1a receptor): listed by NicheNet v1; predicted
Avpr1b (Vasopressin V1b receptor): listed by NicheNet v1; predicted
B2RR03: listed by OmniPath ligrecextra; PMID 32196115
Bdkrb1 (B1 bradykinin receptor): listed by NicheNet v1; predicted
Bdkrb2 (B2 bradykinin receptor): listed by NicheNet v1; predicted
Capzb (F-actin-capping protein subunit beta): listed by Ding 2016
Casr (Extracellular calcium-sensing receptor): listed by NicheNet v1; predicted
Cckar (Cholecystokinin receptor type A): listed by NicheNet v1; predicted
Cckbr (Gastrin/cholecystokinin type B receptor): listed by NicheNet v1; predicted
Chrm1 (Muscarinic acetylcholine receptor M1): listed by NicheNet v1; predicted
Chrm3 (Muscarinic acetylcholine receptor M3): listed by NicheNet v1; predicted
Chrm5 (Muscarinic acetylcholine receptor M5): listed by NicheNet v1; predicted
Cysltr1 (Cysteinyl leukotriene receptor 1): listed by NicheNet v1; predicted
Cysltr2 (Cysteinyl leukotriene receptor 2): listed by NicheNet v1; predicted
Derl1 (Derlin-1): listed by Yuzwa 2016
Ednra (Endothelin-1 receptor): listed by NicheNet v1; predicted
Ednrb (Endothelin receptor type B): listed by NicheNet v1; predicted
F5 (Coagulation factor V): listed by Ding 2016
F8 (Coagulation factor VIII): listed by Ding 2016
Ffar1 (Free fatty acid receptor 1): listed by NicheNet v1; predicted
Ffar2 (Free fatty acid receptor 2): listed by NicheNet v1; predicted
Ffar3 (Free fatty acid receptor 3): listed by NicheNet v1; predicted
Fpr2 (Formyl peptide receptor 2): listed by NicheNet v1; predicted
G3XA13: listed by OmniPath ligrecextra; stimulation
Gabbr1 (Gamma-aminobutyric acid type B receptor subunit 1): listed by Yuzwa 2016
Gcgr (Glucagon receptor): listed by NicheNet v1; predicted
Ghsr (Growth hormone secretagogue receptor type 1): listed by NicheNet v1; predicted
Gnrhr (Gonadotropin-releasing hormone receptor): listed by NicheNet v1; predicted
Gp5 (Platelet glycoprotein V): listed by NicheNet v1; predicted
Gpr132 (Probable G protein-coupled receptor 132): listed by NicheNet v1; predicted
Gpr17 (Uracil nucleotide/cysteinyl leukotriene receptor): listed by NicheNet v1; predicted
Gpr4 (G protein-coupled receptor 4): listed by NicheNet v1; predicted
Gpr65 (G protein-coupled receptor 65): listed by NicheNet v1; predicted
Gpr68 (G protein-coupled receptor 68): listed by NicheNet v1; predicted
Gprc6a (G protein-coupled receptor family C group 6 member A): listed by NicheNet v1; predicted
Grm1 (Metabotropic glutamate receptor 1): listed by NicheNet v1; predicted
Grm5 (Metabotropic glutamate receptor 5): listed by NicheNet v1; predicted
Grpr (Gastrin-releasing peptide receptor): listed by NicheNet v1; predicted
Hcrtr1 (Orexin/Hypocretin receptor type 1): listed by NicheNet v1; predicted
Hcrtr2 (Orexin receptor type 2): listed by NicheNet v1; predicted
Hrh1 (Histamine H1 receptor): listed by NicheNet v1; predicted
Htr2a (5-hydroxytryptamine receptor 2A): listed by NicheNet v1; predicted
Htr2b (5-hydroxytryptamine receptor 2B): listed by NicheNet v1; predicted
Htr2c (5-hydroxytryptamine receptor 2C): listed by NicheNet v1; predicted
Itga2 (Integrin alpha-2): listed by Yuzwa 2016
Itga5 (Integrin alpha-5): listed by Yuzwa 2016
Itgb3 (Integrin beta-3): listed by Yuzwa 2016
Itgb5 (Integrin beta-5): listed by Yuzwa 2016
Kiss1r (KiSS-1 receptor): listed by NicheNet v1; predicted
Lpar1 (Lysophosphatidic acid receptor 1): listed by NicheNet v1; predicted
Lpar2 (Lysophosphatidic acid receptor 2): listed by NicheNet v1; predicted
Lpar3 (Lysophosphatidic acid receptor 3): listed by NicheNet v1; predicted
Lpar4 (Lysophosphatidic acid receptor 4): listed by NicheNet v1; predicted
Lpar5 (Lysophosphatidic acid receptor 5): listed by NicheNet v1; predicted
Lpar6 (Lysophosphatidic acid receptor 6): listed by NicheNet v1; predicted
Lrp1 (Prolow-density lipoprotein receptor-related protein 1): listed by NicheNet v1; predicted
Ltb4r1: listed by NicheNet v1; predicted
Ltb4r2 (Leukotriene B4 receptor 2): listed by NicheNet v1; predicted
Mchr1 (Melanin-concentrating hormone receptor 1): listed by NicheNet v1; predicted
Ncoa3 (Nuclear receptor coactivator 3): listed by Yuzwa 2016
Nmbr (Neuromedin-B receptor): listed by NicheNet v1; predicted
Nmur1 (Neuromedin-U receptor 1): listed by NicheNet v1; predicted
Nmur2 (Neuromedin-U receptor 2): listed by NicheNet v1; predicted
Npffr1: listed by NicheNet v1; predicted
Npffr2 (Neuropeptide FF receptor 2): listed by NicheNet v1; predicted
Npsr1 (Neuropeptide S receptor): listed by NicheNet v1; predicted
Ntsr1 (Neurotensin receptor type 1): listed by NicheNet v1; predicted
Ntsr2 (Neurotensin receptor type 2): listed by NicheNet v1; predicted
OR3A2: listed by Yuzwa 2016
Opn4 (Melanopsin): listed by NicheNet v1; predicted
Or2t6: listed by Yuzwa 2016
Or8d2: listed by Yuzwa 2016
Oxtr (Oxytocin receptor): listed by NicheNet v1; predicted
P2ry1 (P2Y purinoceptor 1): listed by NicheNet v1; predicted
P2ry10 (Putative P2Y purinoceptor 10): listed by NicheNet v1; predicted
P2ry2 (P2Y purinoceptor 2): listed by NicheNet v1; predicted
P2ry6 (P2Y purinoceptor 6): listed by NicheNet v1; predicted
Pard3 (Partitioning defective 3 homolog): listed by CellChatDB v2; PARs signalling; secreted signaling; KEGG: mmu04080
Procr (Endothelial protein C receptor): listed by NicheNet v1; predicted
Prokr1 (Prokineticin receptor 1): listed by NicheNet v1; predicted
Prokr2 (Prokineticin receptor 2): listed by NicheNet v1; predicted
Ptafr (Platelet-activating factor receptor): listed by NicheNet v1; predicted
Ptger1 (Prostaglandin E2 receptor EP1 subtype): listed by NicheNet v1; predicted
Ptgfr (Prostaglandin F2-alpha receptor): listed by NicheNet v1; predicted
Qrfpr (Pyroglutamylated RF-amide peptide receptor): listed by NicheNet v1; predicted
Ryr2 (Ryanodine receptor 2): listed by Yuzwa 2016
Slc1a5 (Neutral amino acid transporter B(0)): listed by Yuzwa 2016
Tacr1 (Substance-P receptor): listed by NicheNet v1; predicted
Tacr2 (Substance-K receptor): listed by NicheNet v1; predicted
Tacr3 (Neuromedin-K receptor): listed by NicheNet v1; predicted
Tbxa2r (Thromboxane A2 receptor): listed by NicheNet v1; predicted
Thrap3 (Thyroid hormone receptor-associated protein 3): listed by Yuzwa 2016
Trhr (Thyrotropin-releasing hormone receptor): listed by NicheNet v1; predicted
Uts2r (Urotensin-2 receptor): listed by NicheNet v1; predicted
Xcr1 (Chemokine XC receptor 1): listed by NicheNet v1; predicted